daidzein
Bos taurus, Comparative Toxicogenomics Database, MeSH C004742

Daidzein results in increased secretion of protein:
- OXT (PMID 16967098)
